# Alpha-defensin
Organism: Homo sapiens
Source: UniProt family, family

Members (5):
DEFA1B, DEFA3, DEFA4, DEFA5, DEFA6